Decanoyl-CoA
KEGG compound C05274

[Properties]
  Formula: C31H54N7O17P3S
  Exact mass: 921.2510
  Mol weight: 921.79

[Reactions]
  Decanoyl-CoA + Acetyl-CoA <=> CoA + 3-Oxododecanoyl-CoA (R04742, EC 2.3.1.16)
  Decanoyl-CoA + NADP+ <=> trans-Dec-2-enoyl-CoA + NADPH + H+ (R04753, EC 1.3.1.38, 1.3.1.8)
  Decanoyl-CoA + FAD <=> trans-Dec-2-enoyl-CoA + FADH2 (R04754, EC 1.3.3.6, 1.3.8.7)

[Pathways]
  Fatty acid elongation (map00062)
  Fatty acid degradation (map00071)
  Metabolic pathways (map01100)
  Fatty acid metabolism (map01212)

[Modules]
  Fatty acid elongation in mitochondria (M00085)
  beta-Oxidation (M00087)

[Classification]
  Lipids > FA  Fatty acyls > FA07 Fatty esters > FA0705 Fatty acyl CoAs

[Cross-references]
  PubChem: 7661
  ChEBI: 28493
  LIPIDMAPS: LMFA07050313
  PDB-CCD: MFK[PDBj]
  NIKKAJI: J362.551F
